malonate(in) + Na(+)(in) = malonate(out) + Na(+)(out)
Rhea reaction RHEA:33135

Left side:
- malonate [malonate(2−)] (inside): CHEBI:15792; formula C3H2O4, charge -2; SMILES O=C([O-])CC(=O)[O-]
- Na(+) [sodium(1+)] (inside): CHEBI:29101; formula Na, charge 1; SMILES [Na+]
Right side:
- malonate [malonate(2−)] (outside): CHEBI:15792; formula C3H2O4, charge -2; SMILES O=C([O-])CC(=O)[O-]
- Na(+) [sodium(1+)] (outside): CHEBI:29101; formula Na, charge 1; SMILES [Na+]
Reaction SMILES (left to right): O=C([O-])CC(=O)[O-].[Na+]>>O=C([O-])CC(=O)[O-].[Na+]
Status: approved, transport across a membrane, chemically balanced.
Gene Ontology function: GO:0044668 sodium:malonate symporter activity
